MNXR178934: TRANS-RXNAVI-26524.ce.brachyexp.L-SORBOSONE_L-SORBOSONE

Reaction: PMF (MNXM01) [side 1] + 1-dehydro-L-sorbose (MNXM7489) [side 1] = PMF (MNXM01) [side 2] + 1-dehydro-L-sorbose (MNXM7489) [side 2]
Mass and charge balanced. Transport between compartments.
Compounds:
- PMF (MNXM01; mnx:PMF), H, charge 1, SMILES [H+]
- 1-dehydro-L-sorbose (MNXM7489; chebi:48657), C6H10O6, charge 0, SMILES O=CC(=O)[C@@H](O)[C@H](O)[C@@H](O)CO

The same reaction in each source database:
- ModelSEED rxn29650 (TRANS-RXNAVI-26524.ce.brachyexp.L-SORBOSONE_L-SORBOSONE): H+ [outside] + L-Sorbosone [outside] = H+ [inside] + L-Sorbosone [inside]
